H2-K1 (MGI:MGI:95904)
Organism: Mus musculus
Type: Gene Ontology causal activity model

Annotated activities:
- H2-K1 has MHC class I protein binding; input Mfsd6 [physical interaction: PMID 17010536]
- H2-K1 acts causally upstream of or within positive regulation of T cell mediated cytotoxicity [direct assay: PMID 1538753, PMID 16461341]
- H2-K1 acts causally upstream of or within antigen processing and presentation of endogenous peptide antigen via MHC class I via ER pathway, TAP-dependent [direct assay: PMID 1538753]
- H2-K1 acts causally upstream of or within negative regulation of neuron projection development [direct assay: PMID 20018625]
- H2-K1 acts causally upstream of or within defense response to bacterium [direct assay: PMID 16461341]
- H2-K1 acts causally upstream of or within antigen processing and presentation of exogenous peptide antigen via MHC class I [direct assay: PMID 16461341]
- H2-K1 acts causally upstream of or within inner ear development [direct assay: PMID 21795542]
- H2-K1 has peptide antigen binding [direct assay: PMID 16461341]
Other statements:
- H2-K1 (located in external side of plasma membrane (part of T cell)) [direct assay: PMID 1538753]
- H2-K1 (located in external side of plasma membrane (part of astrocyte)) [direct assay: PMID 15314074]
- H2-K1 (located in external side of plasma membrane (part of fibroblast)) [direct assay: PMID 11754812]
- H2-K1 (located in external side of plasma membrane (part of microglial cell)) [direct assay: PMID 15314074]
- H2-K1 (located in external side of plasma membrane) [direct assay: PMID 12902470]